Hypothetical scheme illustrating TGFB/EMT signalling in SS
SMADS-Mediate Molecular Mechanisms in Sjögren’s Syndrome. Margherita Sisto, et al. Int J Mol Sci. 2021 Mar;22(6):3203. PMC8004153, F3

Hypothetical scheme illustrating TGF-β/EMT signalling in SS. TGF-β activates both the canonical SMAD2/3 pathway and the non-canonical MAPK pathway, triggering the EMT process. An inflammatory microenvironment including proinflammatory cytokines such as IL-17, IL-22, and IL-6 may induce EMT through the TGF-β/SMAD and non-SMAD signalling pathways. The activation of transcription factors such as Snail, promotes the prolonged activation of EMT, repressing epithelial marker genes, as E-Cadherin, and activating genes regulating the mesenchymal phenotype, as Vimentin and Collagen Type 1. The epithelial cells trans-differentiated in myofibroblasts are responsible for progressive SG fibrosis. Alternatively, TGF-β can trigger the signals via non-SMAD pathways, such as the MAPK signalling cascade including phosphorylated ERK1/2, that ultimately lead to the activation of the EMT-dependent fibrosis program. An alternative hypothetical mechanism was also showed mediated by IFN-γ that, through the Jak1/Stat1 activation, causes the SMAD7-mediated inhibition of TGF-β signalling.

Text mining of the figure suggests these Homo sapiens genes: IFNG, TGFBR1, TGFBR3, SMAD4, SMAD2, SMAD3, SMAD7, CDH1
